Pathway figure: Proposed regulatory mechanism of estrogen in colitis-associated colorectal cancer at week 2 (A) and at weeks 10 and 16 (B)
Paper: Effect of Estradiol in an Azoxymethane/Dextran Sulfate Sodium-Treated Mouse Model of Colorectal Cancer: Implication for Sex Difference in Colorectal Cancer Development. Hee Jin Son, et al. Cancer Res Treat. 2019 Apr;51(2):632-648. PMC6473282, F6
Text mining of the figure suggests these Homo sapiens genes: TNF, GCLM, GCLC, NLRP3, MT-CO2

Caption: Proposed regulatory mechanism of estrogen in colitis-associated colorectal cancer at week 2 (A) and at weeks 10 and 16 (B). (A) Estrogen induces inflammasome activation through Gα13 protein subunits. Gα12 and Gα13 have potentiated estrogen-bound estrogen receptor α activity. However, despite the functional overlap between Gα12 and Gα13, only Gα13 regulates nuclear factor erythroid 2-related factor 2 (Nrf2) via protein kinase Cδ (PKCδ). Nrf2 mediates inflammasome activation through the transcription of as-yet unknown genes. Nod-like receptor protein 3 (NLRP3) inflammasome activation induces pyroptosis to eliminate precancerous cells. After eliminating precancerous cells, Nrf2 inhibits nuclear factor κB (NF-κB) and reactive oxygen species through the anti-oxidant enzymes. Ultimately, estrogen prevents carcinogenesis (left panel). In contrast, in the absence of estrogen, inflammation provides a cancer microenvironment through activation of the NF-κB pathway (right panel). (B) After unsuccessful elimination of precancerous cells, inflammation progresses to cancer at weeks 10 and 16. Gα12 and Gα13 regulate NF-κB and Nrf2 via PKCδ-mediated signaling pathway, respectively. Nrf2 promotes tumor progression by activation of anti-oxidant enzymes and NLRP3 inflammasome. Ultimately, NF-κB and Nrf2 signaling pathway accelerate carcinogenesis. COX-2, cyclooxygenase 2; DAMP, damage-associated molecular pattern; GPCR, G protein coupled receptor; IL, interleukin; iNOS inducible nitric oxide synthase; ROS, reactive oxygen species; TLR, Toll-like receptor; TNF, tumor necrosis factor.
